Organism: Homo sapiens
Source: CellPhoneDB v5

Ligand -> receptor pairs (+ joins subunits):
LRFN4 -> PTPRF (ligand-receptor; PMID 29100073, 34966732)
LRFN4 -> PTPRD (ligand-receptor; PMID 29100073, 34966732)
LRFN4 -> PTPRS (ligand-receptor; PMID 29100073, 34966732)
LRFN5 -> PTPRF (ligand-receptor; PMID 29100073, 34966732)
LRFN5 -> PTPRD (ligand-receptor; PMID 29100073, 34966732)
LRFN5 -> PTPRS (ligand-receptor; PMID 29100073, 34966732)
LRRC4C -> PTPRF (ligand-receptor; PMID 29100073, 34966732)
LRRC4B -> PTPRF (ligand-receptor; PMID 29100073, 34966732)
LRRC4B -> PTPRD (ligand-receptor; PMID 29100073, 34966732)
LRRC4B -> PTPRS (ligand-receptor; PMID 29100073, 34966732)

Ligand-side genes: LRFN4 (Leucine-rich repeat and fibronectin type-III domain-containing protein 4); LRFN5 (Leucine-rich repeat and fibronectin type-III domain-containing protein 5); LRRC4B (Leucine-rich repeat-containing protein 4B); LRRC4C (Leucine-rich repeat-containing protein 4C)
Receptor genes: PTPRD (Receptor-type tyrosine-protein phosphatase delta); PTPRF (Receptor-type tyrosine-protein phosphatase F); PTPRS (Receptor-type tyrosine-protein phosphatase S)

Signalling family: Signaling by Leucine Rich Repeat And Fibronectin